MNXR169020: reaction in the MetaNetX namespace

Reaction: oxidized [electron-transfer flavoprotein] + octadecanoyl-CoA = reduced [electron-transfer flavoprotein] + (2E)-octadecenoyl-CoA
Not balanced or not checked.
Compounds:
- oxidized [electron-transfer flavoprotein] (MNXM1090203; rheaG:10685)
- octadecanoyl-CoA (MNXM1104352; chebi:57394), C39H66N7O17P3S, charge -4, SMILES CCCCCCCCCCCCCCCCCC(=O)SCCNC(=O)CCNC(=O)[C@H](O)C(C)(C)COP(=O)([O-])OP(=O)([O-])OC[C@H]1O[C@@H](N2C=NC3=C2N=CN=C3N)[C@H](O)[C@@H]1OP(=O)([O-])[O-]
- reduced [electron-transfer flavoprotein] (MNXM1090204; rheaG:10686)
- (2E)-octadecenoyl-CoA (MNXM1104783; chebi:71412), C39H64N7O17P3S, charge -4, SMILES CCCCCCCCCCCCCCC/C=C/C(=O)SCCNC(=O)CCNC(=O)[C@H](O)C(C)(C)COP(=O)([O-])OP(=O)([O-])OC[C@H]1O[C@@H](N2C=NC3=C2N=CN=C3N)[C@H](O)[C@@H]1OP(=O)([O-])[O-]

The same reaction in each source database:
- Rhea 47240: octadecanoyl-CoA + oxidized [electron-transfer flavoprotein] + H(+) = (2E)-octadecenoyl-CoA + reduced [electron-transfer flavoprotein]
